dTDP-D-forosamine biosynthesis (MetaCyc pathway)

10 reactions in ModelSEED biochemistry, ordered through shared intermediates.

1. H+ + Glucose-1-phosphate + TTP <=> PPi + dTDPglucose
  dTTP:alpha-D-glucose-1-phosphate thymidylyltransferase, rxn01675; EC 2.7.7.24; dG'0 0.2 +/- 0.0 kcal/mol (openTECR)
2. dTDPglucose => H2O + dTDP-4-oxo-6-deoxy-D-glucose
  dTDPglucose 4,6-hydro-lyase, rxn01997; EC 4.2.1.46; dG'0 -9.4 +/- 0.8 kcal/mol (eQuilibrator)
3. dTDP-4-oxo-6-deoxy-D-glucose => H2O + dTDP 1-ester with (6R)-5,6-dihydro-4-hydroxy-6-methyl-5-oxo-2H-pyran
  R06428, rxn04290; EC 4.2.1.-
4. dTDP 1-ester with (6R)-5,6-dihydro-4-hydroxy-6-methyl-5-oxo-2H-pyran <=> dTDP-3,4-dioxo-2,6-dideoxy-D-glucose
  RXN-12943.c, rxn23266; dG'0 0.0 +/- 0.0 kcal/mol (eQuilibrator)
5. NADPH + H+ + dTDP-3,4-dioxo-2,6-dideoxy-D-glucose <=> NADP + dTDP-4-oxo-2,6-dideoxy-alpha-D-glucose
  dTDP-4-oxo-2,6-dideoxy-D-glucose:NADP+ 3-oxidoreductase, rxn39505; EC 1.1.1.384; dG'0 -2.2 +/- 0.4 kcal/mol (eQuilibrator)
6. 2 H+ + dTDP-4-oxo-2,6-dideoxy-alpha-D-glucose + 2 Reduced-ferredoxins <=> H2O + dTDP-4-oxo-2,3,6-trideoxy-D-glucose + 2 Oxidized-ferredoxins
  TDP-4-keto-2,6-dideoxy-D-glucose 3,4-dehydratase, rxn45267; EC 4.2.1.164
7. dTDP-4-oxo-2,3,6-trideoxy-D-glucose => dTDP-4-oxo-2,6-dideoxy-alpha-D-glucose
  R08930, rxn15871
8. L-Glutamate + dTDP-4-oxo-2,3,6-trideoxy-D-glucose <=> 2-Oxoglutarate + dTDP-4-amino-2,3,4,6-tetradeoxy-D-glucose
  dTDP-4-amino-2,3,4,6-tetradeoxy-D-glucose:2-oxoglutarate aminotransferase, rxn15872; EC 2.6.1.-, 2.6.1.110; dG'0 6.7 +/- 0.6 kcal/mol (eQuilibrator)
9. S-Adenosyl-L-methionine + dTDP-4-amino-2,3,4,6-tetradeoxy-D-glucose <=> S-Adenosyl-homocysteine + H+ + TDP-N-monodesmethyl-D-forosamine
  S-adenosyl-L-methionine-dependent dTDP-4-amino-2,3,4,6-tetradeoxy-D-glucose 4-N-methyltransferase, rxn22874
10. S-Adenosyl-L-methionine + TDP-N-monodesmethyl-D-forosamine <=> S-Adenosyl-homocysteine + H+ + dTDP-D-forosamine
  S-adenosyl-L-methionine-dependent TDP-N-monodesmethyl-D-forosamine 4-N-methyltransferase, rxn22873

Classes: dTDP-sugar Biosynthesis; Sugar Nucleotide Biosynthesis; Sugar Biosynthesis; Carbohydrate Biosynthesis; Secondary Metabolite Biosynthesis

Contained in: superpathway of dTDP-glucose-derived antibiotic building blocks biosynthesis

Contains: dTDP-L-rhamnose biosynthesis